Possible Homo sapiens genes, matched automatically to the figure's text: ATD, CDH2, MMP2

Caption: Effect of anti-tumor potential of Ailanthoidol (ATD), ATD blocks TGF-β1 activated two signaling axes: P38MARK pathway and Smad 2/3 pathway, resulting in down-regulation of liver cancer progression associated proteins.
Paper: Ailanthoidol, a Neolignan, Suppresses TGF-β1-Induced HepG2 Hepatoblastoma Cell Progression. Tsui-Hwa Tseng, et al. Biomedicines. 2021 Sep;9(9):1110. PMC8472484, F9
Pathway figure: Ailanthoidol, a Neolignan, Suppresses TGFB1-Induced HepG2 Hepatoblastoma Cell Progression
